MNXR112804: 2,5-diamino-6-(5-phospho-D-ribitylamino)pyrimidin-4(3H)-one:NADP+ 1'-oxidoreductase

Reaction: 2,5-diamino-6-(1-D-ribitylamino)pyrimidin-4(3H)-one 5'-phosphate (MNXM1099) + NADP(+) (MNXM5) = 2,5-diamino-6-hydroxy-4-(5-phosphoribosylamino)-pyrimidine (MNXM1103734) + H(+) (MNXM1) + NADPH (MNXM738702)
Mass and charge balanced.
Compounds:
- 2,5-diamino-6-(1-D-ribitylamino)pyrimidin-4(3H)-one 5'-phosphate (MNXM1099; chebi:58890), C9H16N5O8P, charge -2, SMILES NC1=NC(NC[C@H](O)[C@H](O)[C@H](O)COP(=O)([O-])[O-])=C(N)C(=O)N1
- NADP(+) (MNXM5; chebi:58349), C21H25N7O17P3, charge -3, SMILES NC(=O)C1=CC=C[N+]([C@@H]2O[C@H](COP(=O)([O-])OP(=O)([O-])OC[C@H]3O[C@@H](N4C=NC5=C4N=CN=C5N)[C@H](OP(=O)([O-])[O-])[C@@H]3O)[C@@H](O)[C@H]2O)=C1
- 2,5-diamino-6-hydroxy-4-(5-phosphoribosylamino)-pyrimidine (MNXM1103734; chebi:58614), C9H14N5O8P, charge -2, SMILES NC1=NC(O)=C(N)C(N[C@@H]2O[C@H](COP(=O)([O-])[O-])[C@@H](O)[C@H]2O)=N1
- H(+) (MNXM1; mnx:PROTON), H, charge 1, SMILES [H+]
- NADPH (MNXM738702; chebi:57783), C21H26N7O17P3, charge -4, SMILES NC(=O)C1=CN([C@@H]2O[C@H](COP(=O)([O-])OP(=O)([O-])OC[C@H]3O[C@@H](N4C=NC5=C4N=CN=C5N)[C@H](OP(=O)([O-])[O-])[C@@H]3O)[C@@H](O)[C@H]2O)C=CC1
EC numbers: 1.1.1.302 (2,5-diamino-6-(ribosylamino)-4(3H)-pyrimidinone 5'-phosphate reductase)

The same reaction in each source database:
- KEGG R09376 (2,5-diamino-6-(5-phospho-D-ribitylamino)pyrimidin-4(3H)-one:NADP+ 1'-oxidoreductase): 2,5-Diamino-6-(5-phospho-D-ribosylamino)pyrimidin-4(3H)-one + NADPH + H+ <=> 2,5-Diamino-6-(5-phospho-D-ribitylamino)pyrimidin-4(3H)-one + NADP+
- MetaCyc RXN-14171: 2,5-diamino-6-(5-phospho-D-ribitylamino)pyrimidin-4(3H)-one + NADP+ <= 2,5-diamino-6-(5-phospho-D-ribosylamino)pyrimidin-4(3H)-one + NADPH + H+
- Rhea 27278: 2,5-diamino-6-(1-D-ribitylamino)pyrimidin-4(3H)-one 5'-phosphate + NADP(+) = 2,5-diamino-6-(1-D-ribosylamino)pyrimidin-4(3H)-one 5'-phosphate + NADPH + H(+)
- ModelSEED rxn10505 (2,5-diamino-6-(5-phospho-D-ribitylamino)pyrimidin-4(3H)-one:NADP+ 1'-oxidoreductase; 2,5-diamino-6-(5-phospho-D-ribosylamino)pyrimidin-4(3H)-one:NAD(P)+ oxidoreductase; 2,5-diamino-6-(ribosylamino)-4(3H)-pyrimidinone 5'-phosphate reductase; 2,5-diamino-6-ribosylamino-4(3H)-pyrimidinone 5'-phosphate reductase; 2,5-diamino-6-ribosylamino-4(3H)-pyrimidinone 5'-phosphate reductase (nadph); MJ0671 (gene name); MjaRED; R09376): NADPH + H+ + 2,5-Diamino-6-(5'-phosphoribosylamino)-4-pyrimidineone = NADP + 2,5-diamino-6-ribitylamino-4(3H)-pyrimidinone 5'-phosphate
